MIR365A (Homo sapiens): relations recorded in Comparative Toxicogenomics Database

MIR365A is affected by 17beta-estradiol [PMID 30328349]; Licochalcone B [PMID 33647349]; benzo[a]pyrene [PMID 27901495]; paclitaxel [PMID 35134991]; progesterone [PMID 30328349]; rotenone [PMID 30927257].